mir24-2 (ZFIN:ZDB-MIRNAG-081209-8)
GO-CAM causal activity model. Organism: Danio rerio.

Annotated activities:
- mir24-2 acts causally upstream of or within blood vessel morphogenesis [genetic interaction: PMID 28350988]